Left side:
- sitosterol (inside): CHEBI:27693; formula C29H50O, charge 0; SMILES CC[C@H](CC[C@@H](C)[C@H]1CC[C@H]2[C@@H]3CC=C4C[C@@H](O)CC[C@]4(C)[C@H]3CC[C@]12C)C(C)C
- ATP [ATP(4−)]: CHEBI:30616; formula C10H12N5O13P3, charge -4; SMILES Nc1ncnc2c1ncn2[C@@H]1O[C@H](COP(=O)([O-])OP(=O)([O-])OP(=O)([O-])[O-])[C@@H](O)[C@H]1O
- H2O [water]: CHEBI:15377; formula H2O, charge 0; SMILES O
Right side:
- sitosterol (outside): CHEBI:27693; formula C29H50O, charge 0; SMILES CC[C@H](CC[C@@H](C)[C@H]1CC[C@H]2[C@@H]3CC=C4C[C@@H](O)CC[C@]4(C)[C@H]3CC[C@]12C)C(C)C
- ADP [ADP(3−)]: CHEBI:456216; formula C10H12N5O10P2, charge -3; SMILES Nc1ncnc2c1ncn2[C@@H]1O[C@H](COP(=O)([O-])OP(=O)([O-])[O-])[C@@H](O)[C@H]1O
- phosphate [hydrogenphosphate]: CHEBI:43474; formula HO4P, charge -2; SMILES O=P([O-])([O-])O
- H(+) [hydron]: CHEBI:15378; formula H, charge 1; SMILES [H+]
Reaction SMILES (left to right): [H][C@@]12C/C=C3/C[C@@H](O)CC[C@]3(C)[C@@]1([H])CC[C@@]1(C)[C@@]2([H])CC[C@]1([H])[C@H](C)CC[C@@H](CC)C(C)C.NC1=NC=NC2=C1N=CN2[C@@H]1O[C@H](COP(=O)([O-])OP(=O)([O-])OP(=O)([O-])[O-])[C@@H](O)[C@H]1O.[H]O[H]>>[H][C@@]12C/C=C3/C[C@@H](O)CC[C@]3(C)[C@@]1([H])CC[C@@]1(C)[C@@]2([H])CC[C@]1([H])[C@H](C)CC[C@@H](CC)C(C)C.NC1=NC=NC2=C1N=CN2[C@@H]1O[C@H](COP(=O)([O-])OP(=O)([O-])[O-])[C@@H](O)[C@H]1O.O=P([O-])([O-])O.[H+]
Status: approved, transport across a membrane, chemically balanced.

Enzymes curated in Swiss-Prot (6 proteins, 3 organisms):
- Mus musculus (Mouse): Abcg5, ATP-binding cassette sub-family G member 5 (Q99PE8; physiological direction left-to-right; experimental; PMID:16867993); Abcg8, ATP-binding cassette sub-family G member 8 (Q9DBM0; physiological direction left-to-right; experimental; PMID:16867993)
- Homo sapiens (Human): ABCG8, ATP-binding cassette sub-family G member 8 (Q9H221; physiological direction left-to-right; by similarity); ABCG5, ATP-binding cassette sub-family G member 5 (Q9H222; physiological direction left-to-right; by similarity)
- Rattus norvegicus (Rat): Abcg8, ATP-binding cassette sub-family G member 8 (P58428; by similarity); Abcg5, ATP-binding cassette sub-family G member 5 (Q99PE7; physiological direction left-to-right; by similarity)

Literature: PMID:16867993

These participants make up RHEA:39103: sitosterol(in) + ATP + H2O = sitosterol(out) + ADP + phosphate + H(+)
